Organism: Gallus gallus

Steps in order:

Reaction 1: viral dsRNA: TLR3: TICAM1 recruits TRAF6
Inputs: 2 TRAF6 [cytosol] + viral dsRNA : TLR3 : TICAM1 [endosome membrane]
Outputs: viral ds RNA : TLR3 : TICAM1 : TRAF6 [endosome membrane]
TRAF6 is recruited to the N-terminal domain of TICAM1 and this event is followed by auto polyubiquitination and oligomerization of TRAF6.
Chicken TRAF6 protein, confirmed by transcript evidence, shows 76% amino acid sequence identity with human TRAF6.
Where:
  viral dsRNA : TLR3 : TICAM1 = complex of 2 TICAM1(1-735), viral dsRNA:TLR3
  viral dsRNA:TLR3 = complex of 2 TLR3(1-1011), IBV dsRNA intermediate form
  viral ds RNA : TLR3 : TICAM1 : TRAF6 = complex of 2 TRAF6, viral dsRNA : TLR3 : TICAM1
PMID: 16306937
Follows, from another pathway: viral dsRNA : TRL3 recruits TICAM1
Followed by: step 2

Reaction 2: Auto ubiquitination of the TRAF6 within the complex viral dsRNA:TLR3:TICAM1:TRAF6
Inputs: Ubiquitin:UBE2N : UBE2V complex [cytosol] + viral ds RNA : TLR3 : TICAM1 : TRAF6 [endosome membrane]
Outputs: UBE2N : UBE2V complex [cytosol] + viral ds RNA : TLR3 : TICAM1 : pUb-TRAF6 [endosome membrane]
Enzyme or catalyst: viral ds RNA : TLR3 : TICAM1 : TRAF6 [endosome membrane], ubiquitin-protein transferase activity (active unit: TRAF6) (EC 6.3.2.19)
TRAF6 possesses ubiquitin ligase activity and undergoes K-63-linked auto-ubiquitination after its oligomerization. In the first step, ubiquitin is activated by an E1 ubiquitin activating enzyme. The activated ubiquitin is transferred to a E2 conjugating enzyme (a heterodimer of proteins Ubc13 and Uev1A) forming the E2-Ub thioester. Finally, in the presence of ubiquitin-protein ligase E3 (TRAF6, a RING-domain E3), ubiquitin is attached to the target protein (TRAF6 on residue Lysine 124) through an isopeptide bond between the C-terminus of ubiquitin and the epsilon-amino group of a lysine residue in the target protein. In contrast to K-48-linked ubiquitination that leads to the proteosomal degradation of the target protein, K-63-linked polyubiquitin chains act as a scaffold to assemble protein kinase complexes and mediate their activation through proteosome-independent mechanisms. This K63 polyubiquitinated TRAF6 activates the TAK1 kinase complex.
Where:
  Ubiquitin:UBE2N : UBE2V complex = complex of UBE2V1, UBE2N (RCJMB04_3o20), Ubiquitin
  Ubiquitin = any of ubiquitin (RPS27A), ubiquitin (UBA52), ubiquitin (UBB 1), ubiquitin (UBB 2), ubiquitin (UBB 3), ubiquitin (UBB 4)
  UBE2N : UBE2V complex = complex of UBE2V1, UBE2N (RCJMB04_3o20)
  viral ds RNA : TLR3 : TICAM1 : pUb-TRAF6 = complex of 2 pUb_TRAF6, viral dsRNA : TLR3 : TICAM1
  pUb_TRAF6 = complex of TRAF6, K63_polyubiquitin chain
PMID: 17135271
Followed by: step 3

Reaction 3: Activated chicken TRAF6 synthesizes free K63bound poly_Ub chains within the complex dsRNA :TLR3 :TICAM1
Inputs: 3 Ubiquitin
Outputs: free K63_polyubiquitin chain
Compartment: cytosol
Enzyme or catalyst: viral ds RNA : TLR3 : TICAM1 : pUb-TRAF6 [endosome membrane], ubiquitin-protein transferase activity (active unit: pUb_TRAF6) (EC 6.3.2.19)
TRAF6 generates unanchored Lys63-linked polyubiquitin chains that bind to the regulatory subunits of the TAK1 (TAB2 or TAB3), leading to the activation of TAK1[Xia et al. 2009].
PMID: 19675569, 15836773, 17496917, 14633987
Followed by: step 4

Reaction 4: TRAF6 recruits TAK1 kinase complex
Inputs: 2 free K63_polyubiquitin chain [cytosol] + viral ds RNA : TLR3 : TICAM1 : pUb-TRAF6 [endosome membrane] + 2 TAK1 : TAB1 : TAB2/TAB3 complex [cytosol]
Outputs: viral dsRNA : TLR3 : TICAM1 : pUb_TRAF6 :TAB2 :TAB3: TAK1 : TAB1: free_pUb_chain [endosome membrane]
Polyubiquitinated TRAF6 activates TAK1 by binding to the ubiquitin receptor TAB2 (also known as MAP3K7IP2). This binding leads to autophosphorylation and activation of TAK1.
Where:
  TAK1 : TAB1 : TAB2/TAB3 complex = complex of TAK1 (MAP3K7), chicken TAB2/TAB3, TAB1 (RCJMB04_15c17)
  chicken TAB2/TAB3 = any of TAB2 (ENSGALP00000020155), TAB3 (MAP3K7IP3)
  viral dsRNA : TLR3 : TICAM1 : pUb_TRAF6 :TAB2 :TAB3: TAK1 : TAB1: free_pUb_chain = complex of 2 free K63_polyubiquitin chain, viral ds RNA : TLR3 : TICAM1 : pUb-TRAF6, 2 TAK1 : TAB1 : TAB2/TAB3 complex
PMID: 19675569, 17496917
Followed by: step 5

Reaction 5: Activation of recruited TAK1
Inputs: viral dsRNA : TLR3 : TICAM1 : pUb_TRAF6 :TAB2 :TAB3: TAK1 : TAB1: free_pUb_chain [endosome membrane] + 4 ATP [cytosol]
Outputs: 4 ADP [cytosol] + viral dsRNA : TLR3 : TICAM1 : pUb_TRAF6 :TAB2:TAB3 :phospho TAK1 : TAB1 : free pUb chain [endosome membrane]
Enzyme or catalyst: viral dsRNA : TLR3 : TICAM1 : pUb_TRAF6 :TAB2 :TAB3: TAK1 : TAB1: free_pUb_chain [endosome membrane], protein serine/threonine kinase activity (active unit: TAK1 (MAP3K7)) (EC 2.7.11.-)
Polyubiquitinated TRAF6 activates TAK1 by binding to the ubiquitin receptor TAB2 (also known as MAP3K7IP2). This binding leads to autophosphorylation and activation of TAK1.
Chicken TAK1 complex proteins TAK1, TAB1, TAB2 and TAB3, confirmed by transcript evidence, show 89%, 88% , 87%, 85% amino acid identity with their human counterparts respectively.
Embryonic fibroblasts and B cells derived from TAK1-deficient mice show reduced NF-kappaB, JNK and p38 activation in response to various TLR ligands. Furthermore, ERK1 and ERK2 activation was also reduced in TAK1-deficient mouse B cells [Sato S et al 2005].
Although there are no experimental data showing a TAK1 functional role in chicken innate immune response, its kinase activity was demonstrated to be essential for BCR (B cell antigen receptor)-mediated IKK and JNK activation in chicken DT40 B cells [Shinohara H et al 2005]. When BCR-mediated NF-kappaB activation was abolished, JNK phosphorylation was completely abolished, while ERK was activated normally in a TAK1-deficient chicken DT40 B cell line.
Thus, TAK1 is believed to activate the IKK complex that leads to NF-kappaB activation. Also TAK1 phosphorylates members of the MAP kinase kinase family, MKK4, MKK3 and MKK6, which subsequently activate JNK and p38. ERK is also activated in response to TLR ligands through the activation of MEK1 and MEK2, although an upstream kinase activating MEK1 and MEK2 in TLR signaling remains unknown.
Where:
  viral dsRNA : TLR3 : TICAM1 : pUb_TRAF6 :TAB2:TAB3 :phospho TAK1 : TAB1 : free pUb chain = complex of 2 TAB2 (ENSGALP00000020155), 2 free K63_polyubiquitin chain, 2 phosphorylated TAK1 (MAP3K7), 2 TAB1 (RCJMB04_15c17), viral ds RNA : TLR3 : TICAM1 : pUb-TRAF6, 2 TAB3 (MAP3K7IP3)
  phosphorylated TAK1 (MAP3K7): with 2 x O-phospho-L-threonine
PMID: 16260493, 16301747, 11460167, 16186825, 15145317, 17496917
Followed by: step 6
Leads on, in another pathway, to: Phosphorylation of MKK4 by activated TAK1; Phosphorylation of IKKs complex by activated TAK1; Phosphorylation of MKK3/MKK6 by activated TAK1

Reaction 6: Activated chicken TAK1 dissociates from the activated TLR3 complex
Inputs: viral dsRNA : TLR3 : TICAM1 : pUb_TRAF6 :TAB2:TAB3 :phospho TAK1 : TAB1 : free pUb chain [endosome membrane]
Outputs: viral dsRNA : TLR3 : TICAM1 [endosome membrane] + pUB-TRAF6:TAB2:TAB3:TAB1:free K63-pUb chain:phospho TAK1 [cytosol]
Phosphorylated TAK1 complexed with TRAF6-TAB1-TAB2/TAB3 leaves the activated TLR4 complex and translocates to the cytosol
Where:
  pUB-TRAF6:TAB2:TAB3:TAB1:free K63-pUb chain:phospho TAK1 = complex of 2 K63_polyubiquitin chain, 2 pUb_TRAF6, 2 TAB2 (ENSGALP00000020155), 2 TAB3 (MAP3K7IP3), 2 TAB1 (RCJMB04_15c17), 2 phosphorylated TAK1 (MAP3K7)
PMID: 12609980

Participating genes (sub-pathways included) (41): CHUK, DUSP14, DUSP16, DUSP3, DUSP4, DUSP5, DUSP8, ENSGALP00000020155, JUN, MAP2K2, MAP2K4, MAP3K7, MAP3K7IP3, MAPK10, MAPK12, MAPK13, MAPK14, MAPK3, MAPK8, MAPK9, MAPKAPK2, MAPKAPK3, MKP1, MKP3, NFKB1, NFKBIA, RCJMB04_15c17, RCJMB04_18i8, RCJMB04_25f21, RCJMB04_29d24, RCJMB04_29g15, RCJMB04_3o20, RCJMB04_8f10, RELA, RPS27A, TICAM1, TLR3, TRAF6, UBA52, UBB, UBE2V1

Name of the pathway: TRAF6 mediated induction of proinflammatory cytokines
Reactome R-GGA-433871

Part of: TLR3 cascade
Contains the pathways:
- MAPK activation in TLR cascade
- TAK1 activates NFkB by phosphorylation and activation of IKKs complex

Together with ubiquitin-conjugating E2-type enzymes UBC13 and UEV1A (also known as UBE2V1), TRAF6 catalyzes Lys63-linked ubiquitination. It is believed that auto polyubiquitination and oligomerization of TRAF6 is followed by binding the ubiquitin receptors of TAB2 or TAB3 (TAK1 binding protein 2 and 3), which stimulates phosphorylation and activation of TGF beta-activated kinase 1(TAK1).
TAK1 phosphorylates IKK alpha and IKK beta, which in turn phosphorylate NF-kB inhibitors - IkB and eventually results in IkB degradation and NF-kB translocation to the nucleus. Also TAK1 mediates JNK and p38 MAP kinases activation by phosphorylating MKK4/7 and MKK3/6 respectively resulting in the activation of many transcription factors.
The role of TRAF6 is somewhat controversial and probably cell type specific. TRAF6 autoubiquitination was found to be dispensable for TRAF6 function to activate the TAK1 pathway. These findings are consistent with the new mechanism of TRAF6-mediated NF-kB activation that was suggested by Xia et al. (2009). TRAF6 generates unanchored Lys63-linked polyubiquitin chains that bind to the regulatory subunits of the TAK1 (TAB2 or TAB3) and IKK (NEMO), leading to the activation of the kinases.
Xia et al. (2009) demonstrated in vitro that unlike polyubiquitin chains covalently attached to TRAF6 or IRAK, TAB2 and NEMO-associated ubiquitin chains were unanchored and susceptible to N-terminal ubiquitin cleavage. Only K63-linked polyubiquitin chains, but not monomeric ubiquitin, activated TAK1 in a dose-dependent manner. Optimal activation of the IKK complex was achieved using ubiquitin polymers containing both K48 and K63 linkages.
Furthermore, the authors proposed that the TAK1 complexes might be brougt in close proximity by binding several TAB2/3 to a single polyubiquitin chain to facilitate TAK1 kinases trans-phosphorylation. Alternatively, the possibility that polyUb binding promotes allosteric activation of TAK1 complex should be considered.
PMID: 19675569, 19112497, 11057907